Tamoxifen metabolism
Bos taurus pathway, WikiPathways WP3264
This pathway was inferred from Homo sapiens pathway WP691 with a 95.0% conversion rate.
Classified as: breast cancer pathway; cancer pathway; estrogen-receptor positive breast cancer

Tamoxifen (TMX), sold under the brand name Nolvadex among others, is a medication that is used to prevent breast cancer in women and treat breast cancer in women and men.[1] It is also being studied for other types of cancer[1]. Tamoxifen is currently used for the treatment of both early and advanced estrogen receptor (ER)-positive (ER+) breast cancer in pre- and post-menopausal women[2]. Additionally, it is the most common hormone treatment for male breast cancer.

[1]: https://www.cancer.gov/about-cancer/treatment/drugs/tamoxifencitrate
[2]: Jordan, V. Craig. "A current view of tamoxifen for the treatment and prevention of breast cancer." British journal of pharmacology 110.2 (1993): 507-517.

Interactions:
- SSRI inhibits MGC127055 (CYP2D43)
- PAPS leads to PAP
- alpha-hydroxytamoxifen leads to Metabolite (catalysed by SULT2A1 (LOC514658))
- Tamoxifen-N-oxide leads to trans-tamoxifen (catalysed by CYP2A6 (CYP2A13):CYP1A2:CYP2C9:CYP2E1:CYP2C19:CYP1A1:MGC127055 (CYP2D43):CYP2C8:CYP3A4 complex)
- trans-tamoxifen leads to alpha-hydroxytamoxifen (catalysed by CYP3A4)
- trans-tamoxifen leads to Tamoxifen-N-oxide (catalysed by (FMO1, FMO3))
- trans-tamoxifen leads to tamoxifen-N-glucuronide (catalysed by UGT1A4)
- trans-tamoxifen leads to N-desmethyltamoxifen (catalysed by CYP3A5:CYP3A4 complex)
- trans-tamoxifen leads to trans-4-hydroxytamoxifen (catalysed by MGC127055 (CYP2D43), (CYP2C9, CYP2C19, CYP3A4))
- N-desmethyltamoxifen leads to alpha-hydroxy-N-desmethyltamoxifen (catalysed by CYP3A4)
- N-desmethyltamoxifen leads to N,N-didesmethyltamoxifen (catalysed by CYP3A4)
- N-desmethyltamoxifen leads to 4-hydroxy-N-desmethyltamoxifen (catalysed by MGC127055 (CYP2D43))
- N,N-didesmethyltamoxifen leads to deamino-hydroxytamoxifen
- deamino-hydroxytamoxifen leads to Alcohol metabolism (dashed line)
- 4-hydroxy-N-desmethyltamoxifen <-> cis-4-hydroxy-N-desmethyltamoxifen
- 4-hydroxy-N-desmethyltamoxifen inhibits MCF-7 cell proliferation
- 4-hydroxy-N-desmethyltamoxifen leads to trans-N-desmethyltamoxifen-O-glucuronide
- cis-4-hydroxy-N-desmethyltamoxifen leads to cis-N-desmethyltamoxifen-O-glucuronide
- trans-4-hydroxytamoxifen leads to trans-4-hydroxytamoxifen-N-glucuronide (catalysed by UGT1A4)
- trans-4-hydroxytamoxifen <-> cis-4-hydroxytamoxifen (catalysed by CYP2C19:CYP1B1:MGC127055 (CYP2D43) complex)
- trans-4-hydroxytamoxifen leads to 4-hydroxy-N-desmethyltamoxifen (catalysed by CYP3A4:CYP3A5 complex)
- trans-4-hydroxytamoxifen inhibits MCF-7 cell proliferation
- trans-4-hydroxytamoxifen leads to trans-tamoxifen-4-O-glucuronide (catalysed by UGT1A10:UGT2B7:UGT1A8 complex)
- trans-4-hydroxytamoxifen leads to trans-4-Sulfoxytamoxifen (catalysed by SULT2A1 (LOC514658):SULT1E1:SULT1A1 complex)
- cis-4-hydroxytamoxifen leads to cis-4-hydroxytamoxifen-N-glucuronide (catalysed by UGT1A4)
- cis-4-hydroxytamoxifen leads to cis-tamoxifen-4-O-glucuronide (catalysed by UGT2B15)
- cis-4-hydroxytamoxifen leads to trans-4-Sulfoxytamoxifen (catalysed by SULT2A1 (LOC514658):SULT1A1:SULT1E1 complex)

Genes and proteins (19): CYP2D43, CYP2A13, LOC514658, CYP2C9, CYP3A5, CYP2C19, CYP3A4, CYP1A2, UGT2B7, SULT1E1, SULT1A1, FMO1, CYP2E1, FMO3, UGT1A4, CYP1B1, CYP1A1, CYP2C8, UGT2B15

Metabolites: Tamoxifen-N-oxide, cis-4-hydroxytamoxifen, SSRI, trans-4-hydroxytamoxifen-N-glucuronide, alpha-hydroxy-N-desmethyltamoxifen, PAP (HMDB0000061), cis-4-hydroxy-N-desmethyltamoxifen, tamoxifen-N-glucuronide (PubChem-compound 5460873), PAPS (PubChem-compound 10214), trans-4-Sulfoxytamoxifen, 4-hydroxy-N-desmethyltamoxifen (PubChem-compound 3035980), trans-tamoxifen (HMDB0014813), deamino-hydroxytamoxifen (PubChem-compound 3033897), alpha-hydroxytamoxifen (HMDB0060585), N,N-didesmethyltamoxifen (PubChem-compound 3036172), Metabolite (CHEBI:25212), cis-4-hydroxytamoxifen-N-glucuronide, cis-tamoxifen-4-O-glucuronide, trans-tamoxifen-4-O-glucuronide, trans-N-desmethyltamoxifen-O-glucuronide, trans-4-hydroxytamoxifen (PubChem-compound 449459), N-desmethyltamoxifen (PubChem-compound 3032890), cis-N-desmethyltamoxifen-O-glucuronide

Diagram labels: Sulfation; Main pathway; Deamination; Alternate pathway
References:
- Jordan VC (2007) Chemoprevention of breast cancer with selective oestrogen-receptor modulators. Nat Rev Cancer. PMID 17186017
- Jordan VC (2007) New insights into the metabolism of tamoxifen and its role in the treatment and prevention of breast cancer. Steroids. PMID 17765940
- Kaku T et al. (2004) Quaternary ammonium-linked glucuronidation of tamoxifen by human liver microsomes and UDP-glucuronosyltransferase 1A4. Biochem Pharmacol. PMID 15135306
- Ogura K et al. (2006) Quaternary ammonium-linked glucuronidation of trans-4-hydroxytamoxifen, an active metabolite of tamoxifen, by human liver microsomes and UDP-glucuronosyltransferase 1A4. Biochem Pharmacol. PMID 16480962
- Lazarus P et al. (2009) Potential role of UGT pharmacogenetics in cancer treatment and prevention: focus on tamoxifen. Ann N Y Acad Sci. PMID 19250197